SARS-CoV-1-mediated effects on programmed cell death

Organism: Homo sapiens
Source: Reactome R-HSA-9692913

Programmed cell death (PCD) pathways, including pyroptosis, apoptosis, and necroptosis, are induced in infected host cells as an integral part of host defense to restrict microbial infections and regulate inflammatory responses (reviewed in Jorgensen I et al. 2017; Galluzzi L et al. 2018). Apoptosis is a noninflammatory form of cell death driven by the initiator caspase‑mediated cleavage of executioner caspase‑3 and ‑7. It facilitates degradation of the cellular contents but these are not released to the extracellular space. Necroptosis and pyroptosis are highly inflammatory forms of cell death that lead to cell lysis and release of pro‑inflammatory cytokines such as interleukin (IL)‑1β, tumour necrosis factor alpha (TNF‑α), IL6, IL18 and cellular contents, which can cause severe inflammation (reviewed in Jorgensen I et al. 2017; Galluzzi L et al. 2018; Pasparakis M & Vandenabeele P 2015). Gasdermins (GSDMs) exert pore‑forming activity in inflammasome‑dependent pyroptosis, while the mixed lineage kinase domain‑like (MLKL) protein functions as the executioner during necroptosis (Shi J et AL. 2015; Upton JW et al. 2017). Inflammation is a fundamental protective mechanism in elimination of microorganisms, and is normally tightly regulated by certain mediators, in particular IL10, to promote resolution of inflammation (reviewed in Sugimoto MA et al. 2016). Microbial pathogens are able to trigger and/or modulate host PCD and inflammatory response through multiple mechanisms.
This Reactome module describes the roles of severe acute respiratory syndrome‑associated coronavirus type 1 (SARS‑CoV‑1) 3a, E, and 7a proteins in the induction of host cell death pathways. SARS‑CoV‑1 open reading frame‑3a (3a) binds host receptor interacting serine/threonine protein kinase 3 (RIPK3), facilitating RIPK3 oligomerization and the ion channel functionality of viral 3a, inducing inflammatory cell death and release of cellular contents (Yue Y et al. 2018). Enhanced production and release of proinflammatory cytokines leads to the cytokine storm that is considered to play a major role in SARS‑CoV type 1and 2 infections (reviewed in Channappanavar R & Perlman S 2017; Yang L et al. 2020). The module also describes induction of apoptosis by SARS‑CoV‑1 E and 7a proteins through their interaction with anti‑apoptotic BCL2L1 (Yang Y et al. 2005; Tan YX et al. 2007). Low levels of BCL2L1 may lead to enhanced function of pro‑apoptotic molecules, contributing to the depletion of T lymphocytes by apoptosis (Yang Y et al. 2005). This may lead to the lymphopenia observed in SARS patients, particularly in severe cases (Diao B et al. 2020; Chen Z & Wherry EJ 2020).
References, PMID: 28466096, 29362479, 16048439, 17428862, 28138137, 25592536, 32425950, 28462524, 26375003, 30185776, 32728222, 32712629, 27199985

Part of: SARS-CoV-1-host interactions

Steps, following the curated links (steps without a link are placed after those that make their inputs):

Step 1: SARS-CoV-1 3a binds RIPK1:RIPK3 oligomer
Inputs: RIP1:RIP3 oligomer + 4 Protein 3a
Outputs: SARS-CoV-1 3a:(RIPK1:RIPK3) oligomer
Compartment: cytosol
Severe acute respiratory syndrome-associated coronavirus type 1 (SARS-CoV-1) 3a protein was shown to interact with receptor interacting protein kinase 3 (RIPK3) by immunoprecipitation analysis upon co-expression of viral 3a and RIPK3 in human embryonic kidney 293 (HEK293) cells (Yue Y et al. 2018). Mapping of the interaction between RIPK3 and 3a showed that the kinase domain of RIPK3 (1–326) interacted with SARS-CoV-1 3a, but that the RIP homotypic interaction motif (RHIM) containing C-terminus (327–518) interacted very weakly. Time-lapse confocal microscopy using Cherry-tagged RIP3 in HeLa cells expressing SARS-CoV-1 3a-GFP showed that expression of RIPK3 drives cell death in the presence of SARS 3a. Further, RIPK3-induced oligomerization of SARS-CoV-1 3a (studied with the oligomerization-deficient viral 3a-flag C133A mutant) helped drive necrotic cell death in RIPK3-expressing HEK293, HeLa and 5-Aza-2′-deoxycytidine (5-AD)-treated human alveolar epithelial A549 cells (Yue Y et al. 2018). The A549 cell line is resistant to the traditional necroptotic stimuli, but treatment with hypomethylating agents such as 5-AD induced RIPK3 expression (Yue Y et al. 2018). The results of the study suggest that SARS-Cov-1 3a does not induce cell death in the absence of RIPK3, but induces significant oligomerization-dependent death in the presence of endogenous RIPK3. (Yue Y et al. 2018).
During tumor necrosis factor (TNF)-induced necroptosis, RIPK3 and RIPK1 associate with each other through their RHIM domains into heteromeric RIPK1:RIPK3 complexes that further polymerize into filamentous β-amyloid structures promoting the activation of RIPK3 kinase (Cho Y et al. 2009; Li J et al. 2012). Functionally active RIPK3 activates mixed-lineage kinase domain-like pseudokinase (MLKL), the membrane-disrupting effector of programmed necrosis (Sun L et al. 2012; Murphy JM et al. 2013; Wang H et al. 2014). Other RHIM-containing proteins, such as the TLR3/TLR4 adaptor TRIF (also known as TICAM1) and the DNA sensor DAI/ZBP can form the necroptotic signaling platforms to support activation of RIPK3 and its interaction with MLKL (Kaiser W et al. 2013; Lin J et al. 2016).
This Reactome event shows a scaffolding role of RIPK3 bound to RIPK1 in supporting the formation of SARS-CoV-1 3a oligomers.
Where:
  Protein 3a: with O-glycosyl-L-threonine
  SARS-CoV-1 3a:(RIPK1:RIPK3) oligomer = complex of RIP1:RIP3 oligomer, 4 Protein 3a
References, PMID: 19524513, 22265413, 30185776, 27819681, 24019532, 24703947, 24012422, 22817896
Follows, from another pathway: Endocytosis of protein 3a (in Maturation of protein 3a); RIPK1:RIPK3 oligomerizes to form amyloid-like fibrils (in RIPK1-mediated regulated necrosis)
Next: step 2

Step 2: SARS-CoV-1 3a oligomerizes
Inputs: SARS-CoV-1 3a:(RIPK1:RIPK3) oligomer
Outputs: 3a tetramer:(RIPK1:RIPK3) oligomer
Compartment: cytosol
Receptor interacting serine/threonine protein kinase 3 (RIPK3) was found to induce oligomerization of severe acute respiratory syndrome-associated coronavirus type 1 (SARS-CoV-1) 3a (studied with the oligomerization-deficient viral 3a-flag C133A mutant) in human embryonic kidney 293 (HEK293) that do not express endogenous RIPK3 or MLKL, after co-transfection of viral 3a and RIPK3 (Yue Y et al. 2018). RIPK3-induced oligomerization of viral 3a helped drive necrotic cell death in RIPK3-expressing HEK293 and 5-Aza-2′-deoxycytidine (5-AD)-treated human alveolar epithelial A549 cells (Yue Y et al. 2018). The A549 cell line is resistant to the traditional necroptotic stimuli, but treatment with hypomethylating agents such as 5-AD induced RIPK3 expression (Yue Y et al. 2018). The results of the study suggest that SARS-Cov-1 3a does not induce cell death in the absence of RIPK3, but induces significant oligomerization-dependent death in the presence of endogenous RIPK3. (Yue Y et al. 2018). RIPK3 kinase activity was dispensable for the RIPK3-driven oligomerization of 3a (Yue Y et al. 2018). Further, a disulfide bond formation at cysteine-133 was found to mediate the oligomerization of 3a (Lu W et al. 2006) and the addition of DTT to cell lysates from HEK293 cells after co-transfection of viral 3a and RIPK3 completely erased the oligomerization 3a, confirming its disulfide bond dependence (Yue Y et al. 2018). SARS-CoV-1 3a formed homodimer and homotetramer complexes in 3a-cDNA-transfected HEK 293 cells (Lu W et al. 2006). The tetrameric pattern is a very common feature of a protein involved in ion channel formation (Shi N et al. 2006).
Where:
  3a tetramer:(RIPK1:RIPK3) oligomer = complex of RIP1:RIP3 oligomer, O-glycosyl 3a tetramer
  O-glycosyl 3a tetramer = complex of 4 Protein 3a
References, PMID: 30185776, 16894145, 16467789
Next: step 3

Step 3: SARS-CoV-1 3a binds the lysosomal membrane
Inputs: 3a tetramer:(RIPK1:RIPK3) oligomer [cytosol]
Outputs: 3a tetramer:(RIPK1:RIPK3) oligomer [lysosomal membrane]
Severe acute respiratory syndrome-associated coronavirus type 1 (SARS-CoV-1) open reading frame-3a has been implicated in host cell death pathways. Receptor interacting serine/threonine protein kinase 3 (RIPK3) was found to induce oligomerization of SARS-CoV-1 3a after co-transfection of viral 3a and RIPK3 in human embryonic kidney 293 (HEK293) that do not express endogenous RIPK3 or MLKL (Yue Y et al. 2018). Confocal imaging showed that co-expressed SARS-CoV-1 3a and RIPK3 co-localized with lysosomal-associated membrane protein 1 (LAMP1) in HeLa cells (Yue Y et al. 2018). Quantification of colocalization revealed that 3a likely targets RIPK3 to lysosomes. Further, a lysosomal galectin puncta assay showed that SARS-CoV-1 3a caused lysosomal membrane permeabilization. In addition, the SARS-CoV-1 3a-mediated release of cathepsins from lysosomes in HEK293 cells (Yue Y et al. 2018). Thus, RIPK3 is thought to induce oligomerization of SARS-CoV-1 3a, which facilitates membrane insertion and ion channel functionality of SARS-CoV-1 3a (Yue Y et al. 2018).
References, PMID: 30185776

Step 4: SARS-CoV-1 7a binds BCL2L1
Inputs: BCL2L1 [cytosol] + 7a [endoplasmic reticulum-Golgi intermediate compartment membrane]
Outputs: 7a:BLC2L1 [endoplasmic reticulum-Golgi intermediate compartment membrane]
Severe acute respiratory syndrome coronavirus type 1 (SARS-CoV-1) 7a protein can induce caspase-dependent apoptosis in cell lines derived from different organs, including lung, kidney and liver (Tan YJ et al. 2004; Schaecher SR et al. 2007; Tan YX et al. 2007). The induction of apoptosis by 7a was blocked by the overexpression of the Bcl-2-like protein 1 (BCL2L1, also known as BCLX, Bcl-xL), which is a prosurvival member of the Bcl-2 family (Tan YX et al. 2007). Coimmunoprecipitation experiments showed that viral 7a interacted with BCL2L1 upon co-expression in human embryonic kidney 293 (HEK293) cells and also in SARS-CoV-1-infected African green monkey kidney (Vero E6) cells. Subcellular fractionation and localization studies revealed that 7a colocalized with BCL2L1 at the endoplasmic reticulum (ER) as well as the mitochondria (Tan YX et al. 2007). The data suggest that SARS-CoV-1 7a induces pro-apoptotic signaling through interaction with anti-apoptotic BCL2L1.
Where:
  7a:BLC2L1 = complex of BCL2L1, 7a
References, PMID: 17428862, 15564512, 17686858

Step 5: SARS-CoV-1 E binds BCL2L1
Inputs: BCL2L1 [cytosol] + Ub-3xPalmC-E pentamer [endoplasmic reticulum-Golgi intermediate compartment membrane]
Outputs: E:BCL2L1 [endoplasmic reticulum-Golgi intermediate compartment membrane]
Severe acute respiratory syndrome coronavirus type 1 (SARS-CoV-1) E protein induced apoptosis upon expression in the human Jurkat T-cells in the absence of growth factors (Yang Y et al. 2005). Overexpressed anti-apoptotic Bcl-2-like protein 1 (BCL2L1, also known as BCLX, Bcl-xL) inhibited T-cell apoptosis induced by SARS-CoV-1. BCL2L1 was found to interact with the viral E protein via the BH3 domain of BCL2L1 and a BH3-like domain of E protein. SARS-CoV-1 E protein is thought to induce apoptosis by sequestering anti-apoptotic BCL2L1 to membranes of the endoplasmic reticulum (ER) and Golgi, where the viral E protein is located (Yang Y et al. 2005). High levels of expression of pro‑apoptotic molecules may contribute to the depletion of T lymphocytes by apoptosis, leading to the lymphopenia observed in severely affected SARS patients (Diao B et al. 2020; Chen Z & Wherry EJ 2020).
Where:
  Ub-3xPalmC-E pentamer = complex of 5 Ub-3xPalmC-E
  Ub-3xPalmC-E: with palmitoylated-L-cysteine at 40, palmitoylated-L-cysteine at 43, palmitoylated-L-cysteine at 44, ubiquitinylated lysine at 63
  E:BCL2L1 = complex of BCL2L1, Ub-3xPalmC-E pentamer
References, PMID: 16048439, 32728222, 32425950

Genes (1): BCL2L1
Severe acute respiratory syndrome-related coronavirus genes: 3a, 7a, E